Caption: Inhibitors and mutants of the histidine biosynthesis pathway. Enzyme names are shown in black letters with the mutant name in red letters in parentheses. Inhibitors of Histidine biosynthesis and catabolism are designated in green letters and their effects on other metabolic or signalling pathways are indicated by green dotted arrows. 3AT: 3-aminotriazole; ATP-PRT: ATP-phosphoribosyl-transferase, PRA-PH: Phosphoribosyl-ATP Pyrophosphohydrolase, PRA-PH Phosphoribosyl-AMP Cyclohydrolase, ProFAR-I: N´-[(5´-phosphoribosyl)formimino]-5-aminoimidazole-4-carboxamide ribonucleotide isomerase, IGPS: Imidazole glycerol-phosphate synthase, IGPD: Imidazole glycerol-phosphate dehydratase, HPA: Histidinol-phosphate aminotransferase. HPP: Histidinol-phosphate phosphatase, HDH: Histidinol dehydrogenase, TAA: Tryptophan aminotransferase. Missing actors in Gcn2 kinase signaling in plants are indicated in blue. (adapted from and ).
Paper: Inhibition of Aminotransferases by Aminoethoxyvinylglycine Triggers a Nitrogen Limitation Condition and Deregulation of Histidine Homeostasis That Impact Root and Shoot Development and Nitrate Uptake. Erwan Le Deunff, et al. Front Plant Sci. 2019;10:1387. PMC6855093, F10
Pathway figure: Inhibitors and mutants of the histidine biosynthesis pathway
